Complex: IGFBP3-NONO-SFPQ complex
Species: Homo sapiens
Database: CORUM
Description: The IGFBP3-NONO-SFPQ complex modulates DSB repair by non-homologous end-joining in triple-negative breast cancer cells.
Functions: nucleus; double-strand break repair via nonhomologous end joining
Disease: IGFBP-3 interacts with NONO and SFPQ in PARP-dependent DNA damage repair in triple-negative breast cancer.
Cell line: MDA-MB-468 cells; HCC1806 cells
Purification: coimmunoprecipitation; fluorescence microscopy
Reference: PMID 30725116

Subunits (3):
- IGFBP3 (insulin like growth factor binding protein 3): Insulin-like growth factor-binding protein 3
- NONO (non-POU domain containing octamer binding): Non-POU domain-containing octamer-binding protein
- SFPQ (splicing factor proline and glutamine rich): Splicing factor, proline- and glutamine-rich
